Curated chemical-gene interactions, Comparative Toxicogenomics Database
Organism: Homo sapiens

The compound results in decreased expression of protein:
- HES1, MYC (PMID 30940724)

The compound results in increased cleavage of protein:
- PARP1 (PMID 30940724)

Interactions in context:
- [the compound results in increased susceptibility to enzalutamide] which results in decreased expression of AR protein (PMID 30940724)
- [the compound results in increased susceptibility to enzalutamide] which results in decreased expression of KLK3 protein (PMID 30940724)
- [the compound results in increased susceptibility to enzalutamide] which results in increased cleavage of PARP1 protein (PMID 30940724)

Effects on cell and tissue processes:
- [the compound results in increased susceptibility to enzalutamide] which results in increased cell death, in Prostate, Cell Line, Tumor (PMID 30940724)
- [the compound results in increased susceptibility to enzalutamide] which results in decreased cell growth, in Prostate, Cell Line, Tumor (PMID 30940724)
- [Carboplatin co-treated with Etoposide co-treated with the compound] results in decreased cell population proliferation, in Lung, Cell Line, Tumor (PMID 26683772)

Compound: nirogacestat (MeSH C550722)
